Organism: Homo sapiens

Complexes listed under this subunit:
1. [this subunit] x2 [PDB; PDB:7s05, PDB:9bgf, PDB:7s06, PDB:9bgg]

Subunit: GNPTAB